Organism: Escherichia coli K-12 MG1655
EC: 2.8.3.8
General function: Involved in CoA-transferase activity
Specific function: Acyl-CoA + acetate = a fatty acid anion + acetyl-CoA

Reactions
Butanoyl-CoA + Acetic acid <=> Butyric acid + Acetyl-CoA
Acyl-CoA + Acetic acid <=> Fatty acid anion + Acetyl-CoA
Acetyl-CoA + 3-Hydroxy-5-oxohexanoate => Acetic acid + 3-Hydroxy-5-oxohexanoyl-CoA
a 2,3,4-saturated fatty acyl CoA + Acetic acid <=> a fatty acid + Acetyl-CoA

Metabolites
3-Hydroxy-5-oxohexanoate; 3-Hydroxy-5-oxohexanoyl-CoA; Acetic acid; Acetoacetic acid; Acetoacetyl-CoA; Acetyl-CoA; Butyric acid; Butyryl-CoA; Hexanoate (N-C6:0); Hexanoyl-CoA

Gene Ontology
Function: catalytic activity; CoA-transferase activity; transferase activity; transferase activity, transferring sulfur-containing groups
Process: metabolic process

References
PMID 9278503, PMID 16738553, PMID 9097040

Protein: Acetate CoA-transferase subunit alpha (atoD, b2221, UniProt P76458); also called Acetyl-CoA:acetoacetate-CoA transferase subunit alpha